Pathway figure: Model of the NO and H2O2signaling pathway
Paper: Nitric Oxide- and Hydrogen Peroxide-Responsive Gene Regulation during Cell Death Induction in Tobacco. Elisa Zago, et al. Plant Physiol. 2006 Jun;141(2):404-411. PMC1475440, F4

Caption: Model of the NO and H2O2signaling pathway. SAM-S, S-adenosyl-l-Met synthetase; LOX, lipoxygenase; 12-OPR, 12-oxophytodienoate reductase; CYTP450, cytochrome P450-dependent fatty acid hydroxylase; DAGK, diacylglycerol kinase; UDP-G-SA-GT, UDP-Glc:SA glucosyltransferase; AUX-E-CAR, auxin efflux carrier family protein.
